EC 3.4.22.60: caspase-7 (BRENDA) (part 4 of 4)
Reaction: strict requirement for an Asp residue at position P1 and has a preferred cleavage sequence of Asp-Glu-Val-Asp-/-

Variants:
- caspase cleavage site is substituted and a thrombin cleavage site inserted: amino acid residues 20-25 are replaced with a thrombin cleavage site (LVPRGS) and a thrombin cleavage site (LVPRGS) is inserted between Asp-203 and Thr-204; Homo sapiens [Lee 2010]
- caspase cleavage sites are substituted: amino acid residues 20-25 and 195-200 are replaced with thrombin cleavage sites (LVPRGS); Homo sapiens [Lee 2010]
- caspase-7 knockout by shRNA, generation of double knockdown cells lacking caspase-3 and caspase-7 activity. Generation of caspase-7-based chimeric constructs with various regions of caspase-3, EC 3.4.22.56; Homo sapiens [Nakatsumi 2010]
- comparison of phenotypes of caspase-7 with caspase-3 deficient cells, overview; Mus musculus, Homo sapiens [Walsh 2008]
- construction of two truncated mutant isozymes 24casp7 and 57casp7, which lack the first 24 and 57 amino acid residues, respectively, and thus the cleavage site at Asp23; Homo sapiens [Li 2008]
- contsruction of caspase-7-deficient mice, that show protection from endotoxin-induced lymphocyte apoptosis and improved survival, phenotype, overview; Mus musculus [Lamkanfi 2009]
- deletion of caspase-7; Homo sapiens [Edelmann 2011]
- engineering of CHO cells for more robust cell lines includes reduction of apoptotic capase-7, activities in different mutant cell lines, overview; Cricetulus griseus [Dorai 2009]
- enzyme knockdown by caspase-7 siRNA; Homo sapiens [Majerciak 2010]
- knockdown of caspase-7 by using siRNAs results in the inhibition of Hep-G2 cell proliferation, but knockdown of other caspases does not show a significant effect on cell growth. The expression of His-tagged shRNA directed against caspase-7 induce the cell cycle arrest at mitosis, which is rescued by the re-expression of caspase-7 containing silent mutations at the target site for the shRNA; Homo sapiens [Hashimoto 2008]
- mice lacking caspase-7 and its macrophages allow substantial Legionella pneumophila replication, while wild-type mouse strains are restrictive to Legionella pneumophila infection; Mus musculus [Akhter 2009]
- mutational analysis to introduce the specificity of caspase-6 into caspase-7. Substitution of substrate-contacting residues from caspase-6 into caspase-7 is ineffective, yielding an inactive enzyme, whereas saturation mutagenesis at these positions and selection by directed evolution produces active caspases. The structures of the evolved-specificity caspase-7 reveal alternate binding modes for the substrate, including reorganization of an active site loop; Homo sapiens [Hill 2016]
- C186S (site-directed mutagenesis); Homo sapiens [Karki 2008]
- C285A (mutant procaspase-7 shows no autoactivation); Homo sapiens [Riedl 2001]
- D198A (additionally, amino acid residues 20-25 are replaced with a thrombin cleavage site (LVPRGS) and a thrombin cleavage site (LVPRGS) is inserted between Asp-203 and Thr-204); Homo sapiens [Lee 2010]
- D23A (the mutation shows increased catalytic activity but is unable to cleave PARP); Homo sapiens [Boucher 2012]
- D628A (site-directed mutagenesis, caspase-7 resistant mutant, retains telomerase activity); Homo sapiens [Soares 2011]
- E286A (site-directed mutagenesis, inactive mutant); Homo sapiens [Soares 2011]
- E286A/D628A (site-directed mutagenesis, inactive mutant); Homo sapiens [Soares 2011]
- K38A (the mutant shows increased catalytic activity); Homo sapiens [Boucher 2012]
- K40A (the mutant shows reduced catalytic activity); Homo sapiens [Boucher 2012]
- K41A (the mutant shows reduced catalytic activity); Homo sapiens [Boucher 2012]
- S37A (the mutant shows increased catalytic activity); Homo sapiens [Boucher 2012]
- Y230V/W232Y/S234V/Q276D (variant closely micks the substrate specificty of caspase 6, but does not cleave lamin C, a known caspase-6-specific substrate); Homo sapiens [Hill 2016]

Subunits:
- 2 * 35000, procaspase-7 C285A mutant, in the homodimeric procaspase-7 each monomer is organized in two structured subdomains connected by partially flexible linkers, which asymmetrically occupy and block the central cavity, SDS-PAGE; Homo sapiens [Riedl 2001]
- it is proposed that the 22000 Da peptide and the 12000 Da peptide are two subunits of the enzyme; Homo sapiens [Lippke 1996, Fernandes-Alnemri 1995]
- dimer (1 * 31000 + 1 * 20000, active caspase-7, SDS-PAGE); Homo sapiens [Edelmann 2011]
- dimer (caspase-7 domain organization comprising large and small subunit, and the prodomain, overview); Homo sapiens [Jang 2008]
- homodimer; Homo sapiens [Nakatsumi 2010]
- monomer (1 * 35000-37000, procaspase-7, SDS-PAGE); Homo sapiens [Edelmann 2011]
- tetramer; Homo sapiens [Twiddy 2006]

Molecular weight:
- 20000 Da (1 * 31000 + 1 * 20000, active caspase-7, SDS-PAGE); Homo sapiens [Edelmann 2011]
- 200000 Da (X-linked inhibitor of apoptosis-caspase-7 complex, immunoblotting); Homo sapiens [Twiddy 2006]
- 250000 Western blot analysis; Homo sapiens [Clarke 2005]
- 26000 Da (active form of caspase-7, Western blot analysis); Homo sapiens [Chen 2006]
- 31000 Da (1 * 31000 + 1 * 20000, active caspase-7, SDS-PAGE); Homo sapiens [Edelmann 2011]
- 32000 Da (procaspase-7, Western blot analysis); Homo sapiens [Chen 2006]
- 35000 Da (2 * 35000, procaspase-7 C285A mutant, in the homodimeric procaspase-7 each monomer is organized in two structured subdomains connected by partially flexible linkers, which asymmetrically occupy and block the central cavity, SDS-PAGE); Homo sapiens [Riedl 2001]
- 60000 Da (procaspase-7, immunoblotting); Homo sapiens [Twiddy 2006]

pH optimum:
- 6.5 (cleavage of sterol regulatory element binding protein); Mesocricetus auratus [Pai J.T.; Brown M.S.; Goldstein J.L. 1996]
- 7 (assay at); Homo sapiens [Karki 2008]
- 7 (reaction with acetyl-DEVD-7-amido-4-methylcoumarin); Homo sapiens [Garcia-Calvo 1999]
- 7.2 (assay at); Homo sapiens [Soares 2011]
- 7.4 (assay at); Mus musculus, Homo sapiens [Walsh 2008, Majerciak 2010]
- 7.5 (assay at); Homo sapiens [Jang 2008]

pH range:
- 6-7 (pH 6.0: about 35% of maximal activity, pH 7.0: about 15% of maximal activity, cleavage of sterol regulatory element binding protein); Mesocricetus auratus [Pai J.T.; Brown M.S.; Goldstein J.L. 1996]

Temperature optimum:
- 30 °C (assay at); Homo sapiens [Karki 2008]
- 37 °C (assay at); Homo sapiens [Jang 2008, Soares 2011, Majerciak 2010]

Crystal structure:
- 2.9 A crystal structure of recombinant C285A procaspase, sitting drop vapor diffusion method; Homo sapiens [Riedl 2001]
- hanging drop method, crystal structures of caspase-7 are determined in complexes with six peptide analogs (acetyl-DMQD-CHO, acetyl-DQMD-CHO, acetyl-DNLD-CHO, acetyl-IEPD-CHO, acetyl-ESMD-CHO, acetyl-WEHD-CHO); Homo sapiens [Agniswamy 2007]
- hanging drop vapor diffusion method; Homo sapiens [Agniswamy 2009]
- in complex with inhibitor 2-[(2-acetylphenyl)sulfanyl]benzoic acid; Homo sapiens [Vance 2017]

Cloning:
- bacterially expressed Mch3 has intrinsic autocatalytic and autoactivation activity; Homo sapiens [Fernandes-Alnemri 1995]
- cloned into the NcoI site of the pET11d vector and expression in Escherichia coli BL21codon+; Mus musculus [Houde 2004]
- expressed in COS7 cells; Homo sapiens [Mills 2012]
- expressed in Escherichia coli BL21(DE3)pLysS cells; Homo sapiens [Boucher 2012]
- expression in CG1945 yeast strain; Homo sapiens [Hayashi 2006]
- expression in Escherichia coli; Homo sapiens [Goode 2005, Jang 2007]
- expression in Escherichia coli BL21 (DE3) transformed with a pET-21b plasmid expression vector; Homo sapiens [Twiddy 2006]
- expression of C-terminally His-tagged caspase-7 in Escherichia coli strain BL21 (DE3); Homo sapiens [Jang 2008]
- expression of caspase-7 in caspase-7-deficient mouse macrophages; Mus musculus [Akhter 2009]
- expression of FLAG-tagged caspase-7 in DKD cells. Simultaneous expression of HA-procaspase-3, EC 3.4.22.56, and HA-procaspase-7 in DKD HeLa cells together with FLAG-caspase-3 or FLAG-caspase-7. HA-procaspase-3 is coimmunoprecipitated with FLAG-procaspase-3 but not with FLAG-procaspase-7. Similarly, HA-procaspase-7 is co-immunoprecipitated with FLAG-procaspase-7 but not with FLAG-procaspase-3; Homo sapiens [Nakatsumi 2010]
- expression of procaspase-7 in Escherichia coli strain BL21(DE3); Homo sapiens [Karki 2008]
- gene CASP-7, expression in Escherichia coli strain BL21(DE3); Mus musculus, Homo sapiens [Walsh 2008]
- His-tagged version expressed in Escherichia coli; Homo sapiens [Agniswamy 2009]
- His-tagged version expressed in Escherichia coli BL21; Homo sapiens [Lee 2010]
- overexpression in COS cells; Homo sapiens [Lippke 1996]
- quantitative expression analysis in several ovarian and endometrial cancer cell lines by RT-PCR; Homo sapiens [Chan 2009]
- RT-PCR enzyme expression analysis in the central nervous system of neuropathic rats; Rattus norvegicus [Siniscalco 2008]
- two truncated mutant isozymes 24casp7 and 57casp7 are cloned from a skeletal muscle cDNA library, expression of wild-type and mutant enzymes in Escherichia coli strain DH5alpha; Homo sapiens [Li 2008]

Purification:
- by nickel affinity chromatography, anion exchange chromatography and gel filtration; Homo sapiens [Fang 2006]
- commercial preparation; Homo sapiens [Podichetty 2009]
- immobilized metal affinity column chromatography; Homo sapiens [Boucher 2012]
- immobilized metal ion affinity chromatography (Co2+); Homo sapiens [Lee 2010]
- immobilized metal ion affinity chromatography (Ni2+), gel filtration; Homo sapiens [Agniswamy 2009]
- partially purified X-linked inhibitor of apoptosis-caspase-7 complex by gel filtration and immunopurification, SDS-PAGE; Homo sapiens [Twiddy 2006]
- recombinant C-terminally His-tagged caspase-7 from Escherichia coli strain BL21 (DE3) by nickel affinity chromatography; Homo sapiens [Jang 2008]
- recombinant procaspase-2 from Escherichia coli strain BL21(DE3) by nickel affinity and ion exchange chromatography to over 95%; Homo sapiens [Karki 2008]

Application:
- apoptosis is preceded by proteolytic cleavage of e.g. caspase 7, prolonged nuclear localization of activated signal transducer and activator of transcription 1 results in apoptosis involving specific regulation of caspase pathway; Homo sapiens [Sironi 2004]
- medicine (Actinobacillus actinomycetemcomitans cytolethal distending toxin acts as an immunosuppressive factor, it possesses the ability to induce human T-cell apoptosis through activation of caspase-7); Homo sapiens [Ohara 2004]
- medicine (SUMO-1 modification in caspase-7 may contribute to the cleavage of nuclear substrates during neuronal apoptosis); Homo sapiens [Hayashi 2006]
- medicine (acute hemorrhagic conjunctivitis, Enterovirus 70 infection induces caspase-7-mediated apoptosis); Homo sapiens [Chen 2006]
- medicine (caspase-7 may play a role in ataxin-7 proteolysis and pathology of spinocerebellar ataxia type 7. Inhibition of this protease may be therapeutically important); Homo sapiens [Young 2007]
- medicine (hydrophobic P5 residue has a favorable contribution to the recognition and hydrolysis of substrates but not by caspase-7, this information helps to design specific inhibitors for each caspase); Homo sapiens [Fang 2006]
- medicine (involvement of the CASP7 gene in the susceptibility to rheumatoid arthritis. The higher production of the no functional variant of CASP7 by individuals with a particular genotype could be the basis of this association); Homo sapiens [Garcia-Lozano 2007]
- medicine (low-dosage topoisomerase II inhibitor etoposide effectively inhibits proliferation rate); Homo sapiens [Chiu 2005]
- medicine (strong correlation between caspase-7 activity, normal brain development, and apoptotic DNA fragmenation in Casp3-/-mice); Homo sapiens [Houde 2004]
- medicine (strong correlation between caspase-7 activity, normal brain development, and apoptotic DNA fragmenation in Casp3-/-mice, caspase-7 is a caspase-3 surrogate in Casp3-/-mice); Mus musculus [Houde 2004]
- medicine (substitution in the P1' position could be used in synergy with other elements to obtain highly potent and isozyme-selective caspase inhibitors); Homo sapiens [Goode 2005]
- medicine cleavage of claspin by caspase-7 inactivates the Chk1 signaling pathway, this mechanism may regulate the balance between cell cycle arrest and induction of apoptosis during response of genotoxic stress; Homo sapiens, Xenopus laevis [Clarke 2005]
- molecular biology (engineering of CHO cells for more robust cell lines includes reduction of apoptotic capase-7, overview); Cricetulus griseus [Dorai 2009]

Names used:
- caspase-7 is a member of the caspase family of cysteine proteases; Homo sapiens [Walsh 2008]
- caspase-7 is a members of the caspase family of cysteine proteases; Mus musculus [Walsh 2008]
- Casp7; Mus musculus, Homo sapiens [Brentnall 2013, Boucher 2012, Hill 2016]
- caspase 7; Homo sapiens [Sironi 2004, Bondarava 2009]
- caspase-7; Homo sapiens [Podichetty 2009, Agniswamy 2009, Lee 2010, Edelmann 2011]
- cystein aspartic-specific protease-7; Mus musculus [Jen 2009]
- DEVDase; Homo sapiens [Frydrych 2008, Nakatsumi 2010]

References:
[Garcia-Calvo 1999] Garcia-Calvo, M.; Peterson, E.P.; Rasper, D.M.; Vaillancourt, J.P.; Zamboni, R.; Nicholson, D.W.; Thornberry, N.A. Purification and catalytic properties of human caspase family members (1999), Cell Death Differ., 6, 362-369.
[Lippke 1996] Lippke, J.A.; Gu, Y.; Sarnecki, C.; Caron, P.R.; Su, M.S.S. Identification and characterization of CPP32/Mch2 homolog 1, a novel cysteine protease similar to CPP32 (1996), J. Biol. Chem., 271, 1825-1828.
[Fernandes-Alnemri 1995] Fernandes-Alnemri, T.; Takahashi, A.; Armstrong, R.C.; Krebs, J.; Fritz, L.C.; Tomaselli, K.J.; Wang, L.; Yu, Z.; Croce, C.M.; Salveson, G.; Earnshaw, W.C.; Litwack, G.; Alnemri, E.S. Mch3, a novel human apoptotic cysteine protease highly related to CPP32 (1995), Cancer Res., 55, 6045-6052.
[Pai J.T.; Brown M.S.; Goldstein J.L. 1996] Pai J.T.; Brown M.S.; Goldstein J.L. Purification and cDNA cloning of a second apoptosis-related cysteine protease that cleaves and activates sterol regulatory element binding proteins (1996), Proc. Natl. Acad. Sci. USA, 93, 5437-5442.
[Riedl 2001] Riedl, S.J.; Fuentes-Prior, P.; Renatus, M.; Kairies, N.; Krapp, S.; Huber, R.; Salvesen, G.S.; Bode, W. Structural basis for the activation of human procaspase-7 (2001), Proc. Natl. Acad. Sci. USA, 98, 14790-14795.
[Chiu 2005] Chiu, C.C.; Lin, C.H.; Fang, K. Etoposide (VP-16) sensitizes p53-deficient human non-small cell lung cancer cells to caspase-7-mediated apoptosis (2005), Apoptosis, 10, 643-650.
[Ohara 2004] Ohara, M.; Hayashi, T.; Kusunoki, Y.; Miyauchi, M.; Takata, T.; Sugai, M. Caspase-2 and caspase-7 are involved in cytolethal distending toxin-induced apoptosis in Jurkat and MOLT-4 T-cell lines (2004), Infect. Immun., 72, 871-879.
[Sironi 2004] Sironi, J.J.; Ouchi, T. STAT1-induced apoptosis is mediated by caspases 2, 3, and 7 (2004), J. Biol. Chem., 279, 4066-4074.
[Clarke 2005] Clarke, C.A; Bennett, L.N.; Clarke, P.R. Cleavage of claspin by caspase-7 during apoptosis inhibits the Chk1 pathway (2005), J. Biol. Chem., 280, 35337-35345.
[Twiddy 2006] Twiddy, D.; Cohen, G.M.; Macfarlane, M.; Cain, K. Caspase-7 is directly activated by the approximately 700-kDa apoptosome complex and is released as a stable XIAP-caspase-7 approximately 200-kDa complex (2006), J. Biol. Chem., 281, 3876-3888.
[Fang 2006] Fang, B.; Boross, P.I.; Tozser, J.; Weber, I.T. Structural and kinetic analysis of caspase-3 reveals role for S5 binding site in substrate recognition (2006), J. Mol. Biol., 360, 654-666.
[Houde 2004] Houde, C.; Banks, K.G.; Coulombe, N.; Rasper, D.; Grimm, E.; Roy, S.; Simpson, E.M.; Nicholson, D.W. Caspase-7 expanded function and intrinsic expression level underlies strain-specific brain phenotype of caspase-3-null mice (2004), J. Neurosci., 24, 9977-9984.
[Hayashi 2006] Hayashi, N.; Shirakura, H.; Uehara, T.; Nomura, Y. Relationship between SUMO-1 modification of caspase-7 and its nuclear localization in human neuronal cells (2006), Neurosci. Lett., 397, 5-9.
[Goode 2005] Goode, D.R.; Sharma, A.K.; Hergenrother, P.J. Using peptidic inhibitors to systematically probe the S1 site of caspase-3 and caspase-7 (2005), Org. Lett., 7, 3529-3532.
[Chen 2006] Chen, D.; Texada, D.E.; Duggan, C.; Deng, Y.; Redens, T.B.; Langford, M.P. Caspase-3 and -7 mediate apoptosis of human Chang's conjunctival cells induced by enterovirus 70 (2006), Virology, 347, 307-322.
[Jang 2007] Jang, M.; Park, B.C.; Lee, A.Y.; Na, K.S.; Kang, S.; Bae, K.H.; Myung, P.K.; Chung, B.C.; Cho, S.; Lee, d.o.H.; Park, S.G. Caspase-7 mediated cleavage of proteasome subunits during apoptosis (2007), Biochem. Biophys. Res. Commun., 363, 388-394.
[Agniswamy 2007] Agniswamy, J.; Fang, B.; Weber, I.T. Plasticity of S2-S4 specificity pockets of executioner caspase-7 revealed by structural and kinetic analysis (2007), FEBS J., 274, 4752-4765.
[Young 2007] Young, J.E.; Gouw, L.; Propp, S.; Sopher, B.L.; Taylor, J.; Lin, A.; Hermel, E.; Logvinova, A.; Chen, S.F.; Chen, S.; Bredesen, D.E.; Truant, R.; Ptacek, L.J.; La Spada, A.R.; Ellerby, L.M. Proteolytic cleavage of ataxin-7 by caspase-7 modulates cellular toxicity and transcriptional dysregulation (2007), J. Biol. Chem., 282, 30150-30160.
[Garcia-Lozano 2007] Garcia-Lozano, J.R.; Torres, B.; Fernandez, O.; Orozco, G.; Alvarez-Marquez, A.; Garcia, A.; Gonzalez-Gay, M.A.; Garcia, A.; Nunez-Roldan, A.; Martin, J.; Gonzalez-Escribano, M.F. Caspase 7 influences susceptibility to rheumatoid arthritis (2007), Rheumatology, 46, 1243-1247.
[Li 2008] Li, I.T.; Pham, E.; Chiang, J.J.; Truong, K. FRET evidence that an isoform of caspase-7 binds but does not cleave its substrate (2008), Biochem. Biophys. Res. Commun., 373, 325-329.
[Podichetty 2009] Podichetty, A.K.; Faust, A.; Kopka, K.; Wagner, S.; Schober, O.; Schaefers, M.; Haufe, G. Fluorinated isatin derivatives. Part 1: synthesis of new N-substituted (S)-5-[1-(2-methoxymethylpyrrolidinyl)sulfonyl]isatins as potent caspase-3 and -7 inhibitors (2009), Bioorg. Med. Chem., 17, 2680-2688.
[Dorai 2009] Dorai, H.; Kyung, Y.S.; Ellis, D.; Kinney, C.; Lin, C.; Jan, D.; Moore, G.; Betenbaugh, M.J. Expression of anti-apoptosis genes alters lactate metabolism of chinese hamster ovary cells in culture (2009), Biotechnol. Bioeng., 103, 592-608.
[Lamkanfi 2009] Lamkanfi, M.; Moreira, L.O.; Makena, P.; Spierings, D.C.; Boyd, K.; Murray, P.J.; Green, D.R.; Kanneganti, T.D. Caspase-7 deficiency protects from endotoxin-induced lymphocyte apoptosis and improves survival (2009), Blood, 113, 2742-2745.
[Chan 2009] Chan, Q.K.; Ngan, H.Y.; Ip, P.P.; Liu, V.W.; Xue, W.C.; Cheung, A.N. Tumor suppressor effect of follistatin-like 1 in ovarian and endometrial carcinogenesis: a differential expression and functional analysis (2009), Carcinogenesis, 30, 114-121.
[Jen 2009] Jen, C.Y.; Lin, C.Y.; Leu, S.F.; Huang, B.M. Cordycepin induced MA-10 mouse Leydig tumor cell apoptosis through caspase-9 pathway (2009), Evid. Based. Complement Alternat. Med., 2009, 1-10.
[Hashimoto 2008] Hashimoto, T.; Yamauchi, L.; Hunter, T.; Kikkawa, U.; Kamada, S. Possible involvement of caspase-7 in cell cycle progression at mitosis (2008), Genes Cells, 13, 609-621.
[Frydrych 2008] Frydrych, I.; Mlejnek, P. Serine protease inhibitors N-alpha-tosyl-L-lysinyl-chloromethylketone (TLCK) and N-tosyl-L-phenylalaninyl-chloromethylketone (TPCK) do not inhibit caspase-3 and caspase-7 processing in cells exposed to pro-apoptotic inducing stimuli (2008), J. Cell. Biochem., 105, 1501-1506.
[Jang 2008] Jang, M.; Park, B.C.; Kang, S.; Lee, d.o..H.; Cho, S.; Lee, S.C.; Bae, K.H.; Park, S.G. Mining of caspase-7 substrates using a degradomic approach (2008), Mol. Cells, 26, 152-157.
[Bondarava 2009] Bondarava, M.; Li, T.; Endl, E.; Wehner, F. alpha-ENaC is a functional element of the hypertonicity-induced cation channel in HepG2 cells and it mediates proliferation (2009), Pflugers Arch., 458, 675-687.
[Siniscalco 2008] Siniscalco, D.; Giordano, C.; Fuccio, C.; Luongo, L.; Ferraraccio, F.; Rossi, F.; de Novellis, V.; Roth, K.A.; Maione, S. Involvement of subtype 1 metabotropic glutamate receptors in apoptosis and caspase-7 over-expression in spinal cord of neuropathic rats (2008), Pharmacol. Res., 57, 223-233.
[Akhter 2009] Akhter, A.; Gavrilin, M.A.; Frantz, L.; Washington, S.; Ditty, C.; Limoli, D.; Day, C.; Sarkar, A.; Newland, C.; Butchar, J.; Marsh, C.B.; Wewers, M.D.; Tridandapani, S.; Kanneganti, T.D.; Amer, A.O. Caspase-7 activation by the Nlrc4/Ipaf inflammasome restricts Legionella pneumophila infection (2009), PLoS Pathog., 5, e1000361.
[Walsh 2008] Walsh, J.G.; Cullen, S.P.; Sheridan, C.; Luethi, A.U.; Gerner, C.; Martin, S.J. Executioner caspase-3 and caspase-7 are functionally distinct proteases (2008), Proc. Natl. Acad. Sci. USA, 105, 12815-12819.
[Karki 2008] Karki, P.; Dahal, G.R.; Shin, S.Y.; Lee, J.S.; Cho, B.; Park, I.S. Efficient cleavage of Bid and procaspase-7 by caspase-2 at lower pH (2008), Protein Pept. Lett., 15, 1044-1049.
[Agniswamy 2009] Agniswamy, J.; Fang, B.; Weber, I.T. Conformational similarity in the activation of caspase-3 and -7 revealed by the unliganded and inhibited structures of caspase-7 (2009), Apoptosis, 14, 1135-1144.
[Lee 2010] Lee, Y.M.; Kang, H.J.; Jang, M.; Kim, M.; Bae, K.H.; Chung, S.J. Large-scale expression in Escherichia coli and efficient purification of precursor and active caspase-7 by introduction of thrombin cleavage sites (2010), Protein Expr. Purif., 69, 29-33.
[Soares 2011] Soares, J.; Lowe, M.M.; Jarstfer, M.B. The catalytic subunit of human telomerase is a unique caspase-6 and caspase-7 substrate (2011), Biochemistry, 50, 9046-9055.
[Edelmann 2011] Edelmann, B.; Bertsch, U.; Tchikov, V.; Winoto-Morbach, S.; Perrotta, C.; Jakob, M.; Adam-Klages, S.; Kabelitz, D.; Schuetze, S. Caspase-8 and caspase-7 sequentially mediate proteolytic activation of acid sphingomyelinase in TNF-R1 receptosomes (2011), EMBO J., 30, 379-394.
[Majerciak 2010] Majerciak, V.; Kruhlak, M.; Dagur, P.K.; McCoy, J.P.; Zheng, Z.M. Caspase-7 cleavage of Kaposi sarcoma-associated herpesvirus ORF57 confers a cellular function against viral lytic gene expression (2010), J. Biol. Chem., 285, 11297-11307.
[Nakatsumi 2010] Nakatsumi, H.; Yonehara, S. Identification of functional regions defining different activity in caspase-3 and caspase-7 within cells (2010), J. Biol. Chem., 285, 25418-25425.
[Mills 2012] Mills, E.; Chen, X.; Pham, E.; Wong, S.; Truong, K. Engineering a photoactivated caspase-7 for rapid induction of apoptosis (2012), ACS Synth. Biol., 1, 75-82.
[Brentnall 2013] Brentnall, M.; Rodriguez-Menocal, L.; De Guevara, R.L.; Cepero, E.; Boise, L.H. Caspase-9, caspase-3 and caspase-7 have distinct roles during intrinsic apoptosis (2013), BMC Cell Biol., 14, 32.
[Boucher 2012] Boucher, D.; Blais, V.; Denault, J.B. Caspase-7 uses an exosite to promote poly(ADP ribose) polymerase 1 proteolysis (2012), Proc. Natl. Acad. Sci. USA, 109, 5669-5674.
[Hill 2016] Hill, M.E.; MacPherson, D.J.; Wu, P.; Julien, O.; Wells, J.A.; Hardy, J.A. Reprogramming caspase-7 specificity by regio-specific mutations and selection provides alternate solutions for substrate recognition (2016), ACS Chem. Biol., 11, 1603-1612 .
[Vance 2017] Vance, N.R.; Gakhar, L.; Spies, M.A. Allosteric tuning of caspase-7 A fragment-based drug discovery approach (2017), Angew. Chem. Int. Ed. Engl., 56, 14443-14447 .